Pathway figure: Regulation of Tfr cell differentiation and function
Paper: T-Follicular Regulatory Cells: Potential Therapeutic Targets in Rheumatoid Arthritis. Tingting Ding, et al. Front Immunol. 2019;10:2709. PMC6901970, F1
Text mining of the figure suggests these Homo sapiens genes: ICOS, FOXP3, CD28, FOXO1, PTEN, STAT3, IL10

Caption: Regulation of Tfr cell differentiation and function. The miR-17–92 clusters enhance PI3K-Akt-mTOR signaling by inhibiting PTEN, which promotes conversion of regulatory T (Treg) cells into T follicular regulatory (Tfr) cells. mTORC1 phosphorylates STAT3 and thereby induces expression of the transcription factor TCF1, which upregulates Bcl-6, inducing surface expression of CXCR5 and the migration of Tfr cells into germinal centers (GCs), where they regulate the GC response. Interleukin (IL)-6 signaling may downregulate FOXP3 and activate the STAT3 pathway at this stage. Interactions between Tfr cells and B cells such as ICOS-ICOSL and CD28-B7 are also required for Tfr cell generation. Tfr cells differentiation is inhibited by PD-1/PD-L1. IL-21 signaling also negatively regulates Tfr cell differentiation by promoting Bcl-6-mediated inhibition of CD25 (IL-2 receptor) and lowering responsiveness to IL-2. FOXO1 negatively regulates Tfr cell differentiation by inhibiting the expression of ICOS. Tfr cells have a suppressive effect on T follicular helper (Tfh) and B cells by secreting granzyme B, transforming growth factor (TGF)-β, and IL-10. The expression of CTLA-4 in Tfr cells inhibits this process.
